Organism: Homo sapiens
Type: enzyme
Location: Cell membrane; Multi-pass membrane protein
General function: Involved in G-protein coupled receptor protein signaling pathway
Specific function: Receptor for 3-OH-octanoid acid mediates a negative feedback regulation of adipocyte lipolysis to counteract prolipolytic influences under conditions of physiological or pathological increases in beta-oxidation rates. Acts as a low affinity receptor for nicotinic acid. This pharmacological effect requires nicotinic acid doses that are much higher than those provided by a normal diet
Domains: 7tm_1 (PF00001)

Associated metabolites:
Nicotinic acid (PMID 12563315, 15929991, 16018973, 16099840, 16322797, 12522134)

Gene Ontology:
Component: cell part; integral to membrane; intrinsic to membrane; membrane part
Function: transmembrane receptor activity; nucleotide receptor activity, g-protein coupled; purinergic nucleotide receptor activity, g-protein coupled; receptor activity; g-protein coupled receptor activity; signal transducer activity; molecular transducer activity
Process: signaling pathway; g-protein coupled receptor protein signaling pathway; cell surface receptor linked signaling pathway; signaling

References:
PMID 14702039, PMID 15489334, PMID 7505609, PMID 12522134, PMID 19561068

Protein: G-protein coupled receptor 109B (gene GPR109B, UniProt P49019, HMDBP02390, locus 12q24.31); also called G-protein coupled receptor HM74, G-protein coupled receptor HM74B, Niacin receptor 2, Nicotinic acid receptor 2